Relations of Homo sapiens FAM222A in Comparative Toxicogenomics Database, through Pathway Commons
This database curates links between chemicals and genes. Its gene-to-gene pairs are inferred by rule, often only because both genes are linked to the same chemical, so the cited papers may not show a direct effect.

FAM222A has its expression controlled by ESR2 [PMID 20404318]; INS [PMID 28628672]; NOG [PMID 27188386]; PIK3CA [PMID 20453058].
FAM222A is affected by 17beta-estradiol [PMID 20404318, 31614463]; 3-isobutyl-1-methyl-7H-xanthine [PMID 28628672]; Licochalcone B [PMID 33647349]; N(alpha)-methyl-L-tryptophan [PMID 31054353]; N-methyl-4-phenylpyridinium [PMID 24810058]; Resveratrol [PMID 23557933]; aflatoxin B1 [PMID 30157460]; all-trans-retinoic acid [PMID 23724009]; aristolochic acid A [PMID 33212167]; atrazine [PMID 22378314, 36841081]; belinostat [PMID 26272509, 27188386]; benzo[a]pyrene [PMID 26238291, 27901495]; benzo[e]pyrene [PMID 30157460]; bisphenol F [PMID 28628672]; butanal [PMID 26079696]; copper(II) sulfate [PMID 19549813]; cyclosporin A [PMID 25562108, 27989131]; dexamethasone [PMID 28628672]; dioxygen [PMID 26516004]; dorsomorphin [PMID 27188386]; doxorubicin [PMID 29803840]; entinostat [PMID 26272509, 27188386]; fenofibrate [PMID 25572481]; indometacin [PMID 28628672]; iron dichloride [PMID 35984750].
FAM222A is affected by mercury dibromide [PMID 26272509, 27188386]; methapyrilene [PMID 30157460]; methylisothiazolinone [PMID 31629900]; paracetamol [PMID 29067470, 33387578]; phenylmercury acetate [PMID 27188386]; quercetin [PMID 21632981]; silicon dioxide [PMID 25895662]; sunitinib [PMID 31533062]; triclosan [PMID 30510588]; urethane [PMID 28818685]; valproic acid [PMID 23179753, 25979313, 29154799].